Candidate Mus musculus genes, from OCR of the figure and alias matching: ci, oh, H32, H52

Caption: The synthetic pathway and reagents for the preparation of the target compounds 4a–c and 5a–k.
Paper: Novel thienopyrimidine derivatives as dual EGFR and VEGFR-2 inhibitors: design, synthesis, anticancer activity and effect on cell cycle profile. Aml E.-S. Mghwary, et al. J Enzyme Inhib Med Chem. 2019;34(1):838-852. PMC6442109, F3
Pathway figure: The synthetic pathway and reagents for the preparation of the target compounds 4a–c and 5a–k
